RHOBTB3 (Rho-related BTB domain containing 3)
Signalling relations curated in SPIKE. Organism: Homo sapiens.

- Interacts with: RAB9B (Y2H) [PMID 19490898]; RAB9A (Y2H) [PMID 19490898]; PLIN3 [PMID 19490898]